2,4-Xylidine
KEGG compound C11003
Also called: 2,4-Dimethylaniline; 2,4-DMA

Properties
* Formula: C8H11N
* Exact mass: 121.0891
* Mol weight: 121.18

Cross-references
* CAS: 95-68-1
* PubChem: 13186
* ChEBI: 27840
* PDB-CCD: 51S[PDBj]
* NIKKAJI: J358A
